# Nucleoplasm;Principal piece
Organism: Homo sapiens
Source: HPA subcellular, main location

Members (5):
- CACNA2D3, CCDC63, CFAP20, GAPDHS, SPMIP6